Drug: Avilamycin (USAN/INN)
KEGG drug D03013
Also called: Surmax (TN)

## Efficacy
* Antibacterial

## Cross-references
* CAS: 11051-71-1
* PubChem: 17397169
* NIKKAJI: J611.058D
